hydroxymandelonitrile glucosyltransferase
EC 2.4.1.178
Class: Transferases > Glycosyltransferases > Hexosyltransferases
Systematic name: UDP-glucose:4-hydroxymandelonitrile glucosyltransferase
Also called: cyanohydrin glucosyltransferase; uridine diphosphoglucose-cyanohydrin glucosyltransferase

Reaction:
UDP-glucose + 4-hydroxymandelonitrile = UDP + taxiphyllin

Reactions in KEGG:
UDP-glucose + Cyanohydrin <=> Cyanoglycoside + UDP (R04948)
UDP-glucose + 4-Hydroxymandelonitrile <=> UDP + Taxiphyllin (R02709)

Substrates:
UDP-glucose; 4-hydroxymandelonitrile

Products:
UDP; taxiphyllin

Comment:
3,4-Dihydroxymandelonitrile can also act as acceptor.

History:
EC 2.4.1.178 created 1989

References:
Hosel W and Schiel O. Biosynthesis of cyanogenic glucosides: in vitro analysis of the glucosylation step. Arch Biochem Biophys 229:177-86 (1984) PMID:6230992
Poulton JE and Shin S-I. Prunasin biosynthesis by cell-free-extracts from black cherry (Prunus serotina Ehrh) fruits and leaves. Z Naturforsch C: Biosci 38:369-374 (1983)
